YAF2 (YY1 associated factor 2)
Signalling relations curated in SPIKE. Organism: Homo sapiens.

- Upstream: ATM regulates (effect not stated) YAF2 by phosphorylation [Matsuoka 2007, PMID 17525332]
- Interacts with: YY1 (Y2H) [PMID 9016636]